iYL1228: Tranport, Inner Membrane
Organism: Klebsiella pneumoniae subsp. pneumoniae MGH 78578
1 reaction and 1 gene.

- 2-Dehydro-3-deoxy-D-gluconate [periplasm] + H+ [periplasm] <-> 2-Dehydro-3-deoxy-D-gluconate [cytosol] + H+ [cytosol]. 2-dehydro-3-deoxy-D-gluconate transport via proton symport, reversible (periplasm), encoded by KPN_01123. Rhea 29945, 29943; MetaNetX MNXR138207.